References for The Equilibrative Nucleoside Transporter (ENT) Family (TC 2.A.57)

and Arendt CS. (2013). Crithidia fasciculata adenosine transporter 1 (CfAT1), a novel high-affinity equilibrative nucleoside transporter specific for adenosine. Mol Biochem Parasitol. 191(2):75-9.
Altaweraqi, R.A., S.Y.M. Yao, K.M. Smith, C.E. Cass, and J.D. Young. (2020). HPLC reveals novel features of nucleoside and nucleobase homeostasis, nucleoside metabolism and nucleoside transport. Biochim. Biophys. Acta. Biomembr 1862: 183247.
An Haack, K., S.B. Narayan, H. Li, A. Warnock, L. Tan, and M.J. Bennett. (2011). Screening for calcium channel modulators in CLN3 siRNA knock down SH-SY5Y neuroblastoma cells reveals a significant decrease of intracellular calcium levels by selected L-type calcium channel blockers. Biochim. Biophys. Acta. 1810: 186-191.
Arastu-Kapur, S., C.S. Arendt, T. Purnat, N.S. Carter, and B. Ullman. (2005). Second-site suppression of a nonfunctional mutation within the Leishmania donovani inosine-guanosine transporter. J. Biol. Chem. 280: 2213-2219.
Baldwin, S.A., S.Y. Yao, R.J. Hyde, A.M. Ng, S. Foppolo, K. Barnes, M.W. Ritzel, C.E. Cass, and J.D. Young. (2005). Functional characterization of novel human and mouse equilibrative nucleoside transporters (hENT3 and mENT3) located in intracellular membranes. J. Biol. Chem. 280: 15880-15887.
Boakes, J.C., S.P.D. Harborne, J.T.S. Ngo, C. Pliotas, and A. Goldman. (2022). Novel variants provide differential stabilisation of human equilibrative nucleoside transporter 1 states. Front Mol Biosci 9: 970391.
Burchmore, R.J.S., L.J.M. Wallace, D. Candlish, M.I. Al-Salabi, P.R. Beal, M.P. Barrett, S.A. Baldwin, and H.P. de Koning. (2003). Cloning, heterologous expression, and in situ characterization of the first high affinity nucleobase transporter from a protozoan. J. Biol. Chem. 278: 23502-23507.
Carter N.S., M.E. Drew, M. Sanchez, G. Vasudevan, S.M. Landfear, and B. Ullman. (2000). Cloning of a novel inosine-guanosine transporter gene from Leishmania donovani by functional rescue of a transport-deficient mutant. J. Biol. Chem. 275: 20935-20941.
Carter, N.S., C. Ben Mamoun, W. Liu, E.O. Silva, S.M. Landfear, D.E. Goldberg, and B. Ullman. (2000). Isolation and functional characterization of the PfNT1 nucleoside transporter gene from Plasmodium falciparum. J. Biol. Chem. 275: 10683-10691.
Cotman, S.L. and J.F. Staropoli. (2012). The juvenile Batten disease protein, CLN3, and its role in regulating anterograde and retrograde post-Golgi trafficking. Clin Lipidol 7: 79-91.
Cotman, S.L. and S. Lefrancois. (2021). CLN3, at the crossroads of endocytic trafficking. Neurosci Lett 762: 136117.
Crawford, C.R., D.H. Patel, C. Naeve, and J.A. Belt. (1998). Cloning of the human equilibrative, nitrobenzylmercaptopurine riboside (NBMPR)-insensitive nucleoside transporter ei by functional expression in a transport-deficient cell line. J. Biol. Chem. 273: 5288-5293.
Dillague, C. and M.H. Akabas. (2023). Putative purine nucleoside interacting residues in the malaria parasite purine uptake transporter PfENT1 are critical for transporter function. PLoS One 18: e0293923.
Downie, M.J., K. El Bissati, A.M. Bobenchik, L. Nic Lochlainn, A. Amerik, R. Zufferey, K. Kirk, and C. Ben Mamoun. (2010). PfNT2, a permease of the equilibrative nucleoside transporter family in the endoplasmic reticulum of Plasmodium falciparum. J. Biol. Chem. 285: 20827-20833.
Downie, M.J., K.J. Saliba, S.M. Howitt, S. Bröer, and K. Kirk. (2006). Transport of nucleosides across the Plasmodium falciparum parasite plasma membrane has characteristics of PfENT1. Mol. Microbiol. 60: 738-748.
Drápela, S., R. Fedr, P. Khirsariya, K. Paruch, M. Svoboda, and K. Souček. (2018). Flow Cytometric Analysis of Nucleoside Transporters Activity in Chemoresistant Prostate Cancer Model. Klin Onkol 31: 140-144.
Elwi, A.N., V.L. Damaraju, S.A. Baldwin, J.D. Young, M.B. Sawyer, and C.E. Cass. (2006). Renal nucleoside transporters: physiological and clinical implications. Biochem Cell Biol 84: 844-58.
Engel, K., M. Zhou, and J. Wang. (2004). Identification and characterization of a novel monoamine transporter in the human brain. J. Biol. Chem. 279: 50042-50049.
Evers, R. (2023). Is Overexpression of the Plasma Membrane Transporter () a New Option to Stratify Patients with High-Risk Neuroblastoma for Treatment with I-mIBG? J Pharmacol Exp Ther 387: 236-238.
Farooq, M., R.M. Moustafa, A. Fujimoto, H. Fujikawa, O. Abbas, A.G. Kibbi, M. Kurban, and Y. Shimomura. (2012). Identification of Two Novel Mutations in SLC29A3 Encoding an Equilibrative Nucleoside Transporter (hENT3) in Two Distinct Syrian Families with H Syndrome: Expression Studies of SLC29A3 (hENT3) in Human Skin. Dermatology 224: 277-284.
Galazka, J., N.S. Carter, S. Bekhouche, S. Arastu-Kapur, and B. Ullman. (2006). Point mutations within the LdNT2 nucleoside transporter gene from Leishmania donovani confer drug resistance and transport deficiency. Int J Biochem. Cell Biol. 38: 1221-1229.
Girke C., Arutyunova E., Syed M., Traub M., Mohlmann T. and Lemieux MJ. (2015). High yield expression and purification of equilibrative nucleoside transporter 7 (ENT7) from Arabidopsis thaliana. Biochim Biophys Acta. 1850(9):1921-9.
González-Burguera, I., A. Ricobaraza, X. Aretxabala, S. Barrondo, G. García del Caño, M. López de Jesús, and J. Sallés. (2016). Highly efficient generation of glutamatergic/cholinergic NT2-derived postmitotic human neurons by short-term treatment with the nucleoside analogue cytosine β-D-arabinofuranoside. Stem Cell Res 16: 541-551.
Gorzkiewicz, M., I. Jatczak-Pawlik, M. Studzian, &.#.3.2.1.;. Pułaski, D. Appelhans, B. Voit, and B. Klajnert-Maculewicz. (2018). Glycodendrimer Nanocarriers for Direct Delivery of Fludarabine Triphosphate to Leukemic Cells: Improved Pharmacokinetics and Pharmacodynamics of Fludarabine. Biomacromolecules 19: 531-543.
Griffiths, M., N. Beaumont, S.Y.M. Yao, M. Sundaram, C.E. Boumah, A. Davies, F.Y.P. Kwong, I. Coe, C.E. Cass, J.D. Young, and S.A. Baldwin. (1997). Cloning of a human nucleoside transporter implicated in the cellular uptake of adenosine and chemotherapeutic drugs. Nature Med. 3: 89-93.
Griffiths, M., S.Y.M. Yao, F. Abidi, S.E.V. Phillips, C.E. Cass, J.D. Young, and S.A. Baldwin. (1997b). Molecular cloning and characterization of a nitrobenzylthioinosine-insensitive (ei) equilibrative nucleoside transporter from human placenta. Biochem. J. 328: 739-743.
Hirose, N., N. Makita, T. Yamaya, and H. Sakakibara. (2005). Functional characterization and expression analysis of a gene, OsENT2, encoding an equilibrative nucleoside transporter in rice suggest a function in cytokinin transport. Plant Physiol. 138: 196-206.
Ho HT., Xia L. and Wang J. (2012). Residue Ile89 in human plasma membrane monoamine transporter influences its organic cation transport activity and sensitivity to inhibition by dilazep. Biochem Pharmacol. 84(3):383-90.
Hsu, C.L., W. Lin, D. Seshasayee, Y.H. Chen, X. Ding, Z. Lin, E. Suto, Z. Huang, W.P. Lee, H. Park, M. Xu, M. Sun, L. Rangell, J.L. Lutman, S. Ulufatu, E. Stefanich, C. Chalouni, M. Sagolla, L. Diehl, P. Fielder, B. Dean, M. Balazs, and F. Martin. (2012). Equilibrative nucleoside transporter 3 deficiency perturbs lysosome function and macrophage homeostasis. Science 335: 89-92.
Kasozi, K.I., E.T. MacLeod, I. Ntulume, and S.C. Welburn. (2022). An Update on African Trypanocide Pharmaceutics and Resistance. Front Vet Sci 9: 828111.
Klein, D.M., K.K. Evans, R.N. Hardwick, W.H. Dantzler, S.H. Wright, and N.J. Cherrington. (2013). Basolateral uptake of nucleosides by Sertoli cells is mediated primarily by equilibrative nucleoside transporter 1. J Pharmacol Exp Ther 346: 121-129.
Kobayashi, M., E. Yamato, K. Tanabe, F. Tashiro, S. Miyazaki, and J. Miyazaki. (2016). Functional Analysis of Novel Candidate Regulators of Insulin Secretion in the MIN6 Mouse Pancreatic β Cell Line. PLoS One 11: e0151927.
Lee, E.W., Y. Lai, H. Zhang, and J.D. Unadkat. (2006). Identification of the mitochondrial targeting signal of the human equilibrative nucleoside transporter 1 (hENT1): implications for interspecies differences in mitochondrial toxicity of fialuridine. J. Biol. Chem. 281: 16700-16706.
Lepist, E.I., V.L. Damaraju, J. Zhang, W.P. Gati, S.Y. Yao, K.M. Smith, E. Karpinski, J.D. Young, K.H. Leung, and C.E. Cass. (2013). Transport of A1 adenosine receptor agonist tecadenoson by human and mouse nucleoside transporters: evidence for blood-brain barrier transport by murine equilibrative nucleoside transporter 1 mENT1. Drug Metab Dispos 41: 916-922.
Li, X., J. Zhang, Z. Zhang, and C. Zhou. (2010). [Relationship between single nucleotide polymorphism of the equilibrative nucleoside transporter ENT3 and susceptibility to lung cancer]. Zhongguo Fei Ai Za Zhi 13: 458-463.
Liu, J.W., N. Si, L.Q. Wang, T. Shen, X.J. Zeng, X. Zhang, and D.L. Ma. (2015). Identification of a novel mutation in solute carrier family 29, member 3 in a Chinese patient with H syndrome. Chin Med J (Engl) 128: 1336-1339.
Mäser, P., C. Sütterlin, A. Kralli, and R. Kaminsky. (1999). A nucleoside transporter from Tyrpanosoma brucei involved in drug resistance. Science 285: 242-244.
Michalewski, M.P., W. Kaczmarski, A.A. Golabek, E. Kida, A. Kaczmarski, and K.E. Wisniewski. (1998). Evidence for phosphorylation of CLN3 protein associated with Batten disease. Biochem. Biophys. Res. Commun. 253: 458-462.
Moroziewicz, D.N., W. Ju, R. Zhong, and N. Zhong. (2006). N-terminal segments are the functional domains of CLN3-encoded battenin for protein interactions. Beijing Da Xue Xue Bao Yi Xue Ban 38: 38-40.
Mustafa, G., P.P. Nandekar, G. Mukherjee, N.J. Bruce, and R.C. Wade. (2020). The Effect of Force-Field Parameters on Cytochrome P450-Membrane Interactions: Structure and Dynamics. Sci Rep 10: 7284.
Nishtala, S.N., A. Arora, J. Reyes, and M.H. Akabas. (2018). Accessibility of substituted cysteines in TM2 and TM10 transmembrane segments in the equilibrative nucleoside transporter PfENT1. J. Biol. Chem. [Epub: Ahead of Print]
Nugent, T., S.E. Mole, and D.T. Jones. (2008). The transmembrane topology of Batten disease protein CLN3 determined by consensus computational prediction constrained by experimental data. FEBS Lett. 582: 1019-1024.
Orlandi, A., M.A. Calegari, M. Martini, A. Cocomazzi, C. Bagalà, G. Indellicati, V. Zurlo, M. Basso, A. Cassano, L.M. Larocca, and C. Barone. (2016). Gemcitabine versus FOLFIRINOX in patients with advanced pancreatic adenocarcinoma hENT1-positive: everything was not too bad back when everything seemed worse. Clin Transl Oncol. [Epub: Ahead of Print]
Ortiz, D., M.A. Sanchez, S. Pierce, T. Herrmann, N. Kimblin, H.G. Archie Bouwer, and S.M. Landfear. (2007). Molecular genetic analysis of purine nucleobase transport in Leishmania major. Mol Microbiol. 64: 1228-1243.
Paproski, R.J., F. Visser, J. Zhang, T. Tackaberry, V. Damaraju, S.A. Baldwin, J.D. Young, and C.E. Cass. (2008). Mutation of Trp(29) of human equilibrative nucleoside transporter 1 alters affinity for coronary vasodilator drugs and nucleoside selectivity. Biochem. J. 414: 291-300.
Raasch, K., E. Malecki, M. Siemann, M.M. Martinez, J.J. Heinisch, J. Müller, L. Bakota, C. Kaltschmidt, B. Kaltschmidt, H. Rosemeyer, and R. Brandt. (2015). Identification of Nucleoside Analogs as Inducers of Neuron.al Differentiation in a Human Reporter Cell Line and Adult Stem Cells. Chem Biol Drug Des 86: 129-143.
Rager, N., C. Ben Mamoun, N.S. Carter, D.E. Goldberg, and B. Ullman. (2001). Localization of the Plasmodium falciparum PfNT1 nucleoside transporter to the parasite plasma membrane. J. Biol. Chem. 276: 41095-41099.
Riegelhaupt, P.M., I.J. Frame, and M.H. Akabas. (2010). Transmembrane segment 11 appears to line the purine permeation pathway of the Plasmodium falciparum equilibrative nucleoside transporter 1 (PfENT1). J. Biol. Chem. 285: 17001-17010.
Sanchez, M.A., R. Tryon, J. Green, I. Boor, and S.M. Landfear. (2002). Six related nucleoside/nucleobase transporters from Trypanosoma brucei exhibit distinct biochemical functions. J. Biol. Chem. 277: 21499-21504.
Schmidt, R.S., J.P. Macêdo, M.E. Steinmann, A.G. Salgado, P. Bütikofer, E. Sigel, D. Rentsch, and P. Mäser. (2018). Transporters of Trypanosoma brucei-phylogeny, physiology, pharmacology. FEBS J. 285: 1012-1023.
Shematorova, E.K. and G.V. Shpakovski. (2020). Current Insights in Elucidation of Possible Molecular Mechanisms of the Juvenile Form of Batten Disease. Int J Mol Sci 21:.
Sher, M., M. Farooq, U. Abdullah, Z. Ali, S. Faryal, M. Zakaria, F. Ullah, H. Bukhari, R.S. Møller, N. Tommerup, and S.M. Baig. (2019). A novel in-frame mutation in CLN3 leads to Juvenile neuronal ceroid lipofuscinosis in a large Pakistani family. Int J. Neurosci. 1-6. [Epub: Ahead of Print]
Stein, A., G. Vaseduvan, N.S. Carter, B. Ullman, S.M. Landfear, and M.P. Kavanaugh. (2003). Equilibrative nucleoside transporter family members from Leishmania donovani are electrogenic proton symporters. J. Biol. Chem. 278: 35127-35134.
Sundaram, M., S.Y. Yao, A.M. Ng, M. Griffiths, C.E. Cass, S.A. Baldwin, and J.D. Young. (1998). Chimeric constructs between human and rat equilibrative nucleoside transporters (hENT1 and rENT1) reveal hENT1 structural domains interacting with coronary vasoactive drugs. J. Biol. Chem. 273: 21519-21525.
Tecedor, L., C.S. Stein, M.L. Schultz, H. Farwanah, K. Sandhoff, and B.L. Davidson. (2013). CLN3 Loss Disturbs Membrane Microdomain Properties and Protein Transport in Brain Endothelial Cells. J. Neurosci. 33: 18065-18079.
Traub, M., M. Flörchinger, J. Piecuch, H.H. Kunz, A. Weise-Steinmetz, J.W. Deitmer, H. Ekkehard Neuhaus, and T. Möhlmann. (2007). The fluorouridine insensitive 1 (fur1) mutant is defective in equilibrative nucleoside transporter 3 (ENT3), and thus represents an important pyrimidine nucleoside uptake system in Arabidopsis thaliana. Plant J. 49: 855-864.
Uusi-Rauva, K., A. Kyttälä, R. van der Kant, J. Vesa, K. Tanhuanpää, J. Neefjes, V.M. Olkkonen, and A. Jalanko. (2012). Neuron.al ceroid lipofuscinosis protein CLN3 interacts with motor proteins and modifies location of late endosomal compartments. Cell Mol Life Sci 69: 2075-2089.
Uusi-Rauva, K., K. Luiro, K. Tanhuanpää, O. Kopra, P. Martín-Vasallo, A. Kyttälä, and A. Jalanko. (2008). Novel interactions of CLN3 protein link Batten disease to dysregulation of fodrin-Na+, K+ ATPase complex. Exp Cell Res 314: 2895-2905.
Valdés, R., G. Vasudevan, D. Conklin, and S.M. Landfear. (2004). Transmembrane domain 5 of the LdNT1.1 nucleoside transporter is an amphipathic helix that forms part of the nucleoside translocation pathway. Biochemistry 43: 6793-6802.
Valdés, R., J. Elferich, U. Shinde, and S.M. Landfear. (2014). Identification of the Intracellular Gate for a Member of the Equilibrative Nucleoside Transporter (ENT) Family. J. Biol. Chem. 289: 8799-8809.
Valdés, R., U. Shinde, and S.M. Landfear. (2012). Cysteine Cross-linking Defines the Extracellular Gate for the Leishmania donovani Nucleoside Transporter 1.1 (LdNT1.1). J. Biol. Chem. 287: 44036-44045.
Valdés, R., W. Liu, B. Ullman, and S.M. Landfear. (2006). Comprehensive examination of charged intramembrane residues in a nucleoside transporter. J. Biol. Chem. 281: 22647-22655.
Vasudevan, G., N.S. Carter, M.E. Drew, S.M. Beverley, M.A. Sanchez, A. Seyfang, B. Ullman, and S.M. Landfear. (1998). Cloning of Leishmania nucleoside transporter genes by rescue of a transport-deficient mutant. Proc. Natl. Acad. Sci. USA 95: 9873-9878.
Vickers, M.F., S.Y.M. Yao, S.A. Baldwin, J.D. Young, and C.E. Cass. (2000). Nucleoside transporter proteins of Saccharomyces cerevisiae: demonstration of a transporter (FUI1) with high uridine selectivity in plasma membranes and a transporter (FUN26) with broad nucleoside selectivity in intracellular membranes. J. Biol. Chem. 275: 25931-25938.
Visser, F., L. Sun, V. Damaraju, T. Tackaberry, Y. Peng, M.J. Robins, S.A. Baldwin, J.D. Young, C.E. Cass. (2007). Residues 334 and 338 in transmembrane segment 8 of human equilibrative nucleoside transporter 1 are important determinants of inhibitor sensitivity, protein folding, and catalytic turnover. J. Biol. Chem. 282: 14148-14157.
Visser, F., S.A. Baldwin, R.E. Isaac, J.D. Young, and C.E. Cass. (2005). Identification and mutational analysis of amino acid residues involved in dipyridamole interactions with human and Caenorhabditis elegans equilibrative nucleoside transporters. J. Biol. Chem. 280: 11025-11034.
Ward, J.L., A. Sherali, Z. Mo, and C. Tse. (2000). Kinetic and pharmacological properties of cloned human equilibrative nucleoside transporters, ENT1 and ENT2, stably expressed in nucleoside transporter-deficient PK15 cells. J. Biol. Chem. 275: 8375-8381.
Williams, J.B. and A.A. Lanahan. (1995). A mammalian delayed early response gene encodes HNP36, a novel conserved nucleolar protein. Biochem. Biophys. Res. Commun. 213: 325-333.
Wormit, A., M. Traub, M. Flörchinger, H.E. Neuhaus, and T. Möhlmann. (2004). Characterization of three novel members of the Arabidopsis thaliana equilibrative nucleoside transporter (ENT) family. Biochem. J. 383: 19-26.
Wu, Z., Y. Cui, H. Wang, H. Wu, Y. Wan, B. Li, L. Wang, S. Pan, W. Peng, A. Dong, Z. Yuan, M. Jing, M. Xu, M. Luo, and Y. Li. (2023). Neuron.al activity-induced, equilibrative nucleoside transporter-dependent, somatodendritic adenosine release revealed by a GRAB sensor. Proc. Natl. Acad. Sci. USA 120: e2212387120.
Xia, L., K. Engel, M. Zhou, and J. Wang. (2007). Membrane localization and pH-dependent transport of a newly cloned organic cation transporter (PMAT) in kidney cells. Am. J. Physiol. Renal Physiol 292: F682-690.
Yao, S.Y.M., A.M.L. Ng, C.E. Cass, and J.D. Young. (2018). Role of Cysteine 416 in -ethylmaleimide Sensitivity of Human Equilibrative Nucleoside Transporter 1 (hENT1). Biochem. J. [Epub: Ahead of Print]
Yao, S.Y.M., A.M.L. Ng, W.R. Muzyka, M. Griffiths, C.E. Cass, S.A. Baldwin, and J.D. Young. (1997). Molecular cloning and functional characterization of nitrobenzylthioinosine (NBMPR)-sensitive (es) and NBMPR-insensitive (ei) equilibrative nucleoside transporter proteins (rENT1 and rENT2) from rat tissues. J. Biol. Chem. 272: 28423-28430.
Young, J.D., S.Y. Yao, L. Sun, C.E. Cass, and S.A. Baldwin. (2008). Human equilibrative nucleoside transporter (ENT) family of nucleoside and nucleobase transporter proteins. Xenobiotica 38: 995-1021.
Zhang, B., Y. Jin, L. Zhang, H. Wang, and X. Wang. (2022). Pentamidine Ninety Years on: the Development and Applications of Pentamidine and its Analogs. Curr. Med. Chem. [Epub: Ahead of Print]
Zhou, M., L. Xia, K. Engel, and J. Wang. (2007). Molecular determinants of substrate selectivity of a novel organic cation transporter (PMAT) in the SLC29 family. J. Biol. Chem. 282: 3188-3195.